Organisms with evidence: Aspergillus nidulans, Geotrichum sp. M128, Neosartorya fischeri NRRL 181
Source: MetaCyc

Reaction steps:
1. XXXG xyloglucan oligosaccharide + H2O => α-D-xylosyl-(1->6)-β-D-glucosyl-(1->4)-[α-D-xylose-(1,6)-]-β-D-glucose + α-D-xylosyl-(1->6)-β-D-glucosyl- (1->4)-β-D-glucose (EC 3.2.1.150)
   enzyme: oligoxyloglucan reducing-end-specific cellobiohydrolase [Geotrichum sp. M128], encoded by OXG-RCBH (Q8J0D2); located in extracellular space

Genes (1): OXG-RCBH

Pathway name: xyloglucan degradation III (cellobiohydrolase)

Identifier: PWY-6812
Pathway class: Glycan Pathways; Xyloglucan Degradation
Expected taxonomic range: Fungi
References: PMID 16214120, 17011813, 12837954, 12374797, 8252539

Summary:
General Background

Xyloglucan is the major component of the hemicellulose in dicotyledon type I cell walls. The cross-linking between xyloglucan chains is a major factor in the stability of the three-dimensional matrix between adjacent cellulose microfibrils [Whitney95].

Xyloglucan has a backbone of β-1,4-linked cellotetraose units, which are substituted in C-6 by α-D-xylosyl residues at two or three of the first four glucosyl residues (but not the residue closest to the reducing end) [PMID 8252539]. Some of the xylosyl residues are subsequently further substituted by (1,2)-β-D-galactosyl residues at the second and/or third xylose residue and by (1,2)-α-L-fucose at the galactosyl unit of the third xylose residue [PMID 12837954, 17011813].

A common terminology uses G for basic non-substituted glucosyl units within a xylosylglycan, X for glucose residues substituted by α-D-xylose, L for glucose residues substituted by α-D-xylose and β-D-galactose, and F for glucose residues substituted by α-D-xylose, β-D-galactose and α-L-fucose [Fry93]. Using this terminology, most xylosylglucans consist of repeating heptasaccharide XXXG units as well further modified XXLG, XLXG, and XLLG units.

About This Pathway

The enzyme described in this pathway has been originally isolated from the fungus Geotrichum sp. M128. It is an exoglucanase that recognizes and attacks the reducing end of oligoxyloglucan, releasing segments composed of two glucosyl residues (with their xylose modifications) from the main xyloglucan chain (a modified cellobiohydrolase activity). For example, when the enzyme acts on the reducing end of the oligoxyloglucan heptasaccharide XXXG, it produces the tetrasaccharide XX and the trisaccharide XG.

A thorough study of the substrate specificity showed that the terminal residue (site +2) must be an unbranched glucose. The glycosylation of the glucose at site +1 is not important, thus the reducing end unit that is being cleaved may be GG, XG, or LG. It is also important that the third glucose residue from the reducing end (site -1) is branched with a unmodified xylose residue [PMID 12374797].

An enzyme with similar properties has been characterized from the fungus Aspergillus nidulans [PMID 16214120].
